Relations of Homo sapiens PDE4D in Comparative Toxicogenomics Database, through Pathway Commons
Pathway Commons computed the links between genes from records about chemicals. Many just mean that two genes share a chemical or a treatment in the cited papers.

PDE4D controls expression of CDH1 [PMID 37020384]; MMP9 [PMID 37020384]; TIMP1 [PMID 37020384]; VIM [PMID 37020384].
PDE4D has its expression controlled by NOG [PMID 27188386].
PDE4D is affected by 1-chloro-2,4-dinitrobenzene [PMID 17374397]; 2,2',5,5'-tetrachlorobiphenyl [PMID 36804509]; 2,3,7,8-tetrachlorodibenzodioxine [PMID 20106945, 21632981, 32109520]; 4,4'-sulfonyldiphenol [PMID 31601247]; 4-(ethoxymethylene)-2-phenyloxazol-5-one [PMID 17374397]; Aflatoxin B2 alpha [PMID 30157460]; Arsenic [PMID 25304211]; Arsenic Trioxide [PMID 22521957]; CGP 52608 [PMID 28238834]; FR900359 [PMID 37730182]; O-methyleugenol [PMID 32234424]; Zinc deficiency [PMID 18593933]; acrolein [PMID 32699268]; aflatoxin B1 [PMID 27153756, 30157460]; all-trans-retinoic acid [PMID 21934132, 23724009, 33167477]; alpha-pinene [PMID 32699268]; amphotericin B [PMID 28534445]; aristolochic acid A [PMID 33212167]; atrazine [PMID 18461179]; benzene [PMID 15929907]; benzo[a]pyrene [PMID 22316170, 27901495, 35870112]; benzo[a]pyrene diol epoxide I [PMID 19150397]; bisphenol A [PMID 16740699, 31601247, 31715268, 32156529]; butanal [PMID 26079696]; chromium(6+) [PMID 27793765].
PDE4D is affected by cisplatin [PMID 27392435]; cobalt dichloride [PMID 19376846]; colforsin daropate hydrochloride [PMID 15967414]; copper(II) sulfate [PMID 19549813]; coumarin [PMID 35688186]; crocidolite asbestos [PMID 25757056]; dorsomorphin [PMID 27188386]; formaldehyde [PMID 20655997]; fulvestrant [PMID 31601247]; ivermectin [PMID 32959892]; leflunomide [PMID 28988120]; mercury dibromide [PMID 26272509, 27188386]; methylmercury chloride [PMID 28001369]; nickel sulfate [PMID 17374397]; ozone [PMID 32699268]; panobinostat [PMID 26272509, 27188386]; paracetamol [PMID 26690555, 33387578]; pentanal [PMID 26079696]; phenylmercury acetate [PMID 26272509, 27188386]; potassium dichromate [PMID 11678601]; raloxifene hydrochloride [PMID 16497877]; rifampicin [PMID 24552687]; roflumilast [PMID 15901792]; rolipram [PMID 37020384]; sodium arsenite [PMID 28589171].
PDE4D is affected by temozolomide [PMID 31758290]; torcetrapib [PMID 23228038]; trichostatin A [PMID 24935251, 26272509, 27188386]; valproic acid [PMID 23179753, 24383497, 24935251, 25979313, 26272509, 27188386 and 1 more]; volatile organic compound [PMID 32699268]; vorinostat [PMID 27188386].
PDE4D is in a complex with RORA.